hsa-miR-193a-3p
Homo sapiens, miRTarBase

Content: experimentally tested microRNA to target interactions; genes are those of the organism named

Repressed targets with strong evidence (27):
- PAK3 (p21 (RAC1) activated kinase 3): Luciferase reporter assay, qRT-PCR (site CCGUGAAGCGAAAGAGCCAGUAG); PMID 35273739
- ALKBH5 (alkB homolog 5, RNA demethylase): HITS-CLIP, luciferasereporterassay, westernblotting, qrt-pcr (site GGCUGAUGCUGGAGUGGCCAGUA); PMID 33968717
- HYOU1 (hypoxia up-regulated 1): Luciferase reporter assay, Microarray, Western blot; PMID 28276476
- TRA (T cell receptor alpha locus): Luciferase reporter assay, Western blotting, Flow cytometry; PMID 34288281
- E2F1 (E2F transcription factor 1): qRT-PCR, Western blot; PMID 26125439
- KRAS (KRas proto-oncogene, GTPase): Luciferase reporter assay, Western blot (site GCCAGUA, GCCAGU); PMID 27669434
- MCL1 (MCL1 apoptosis regulator, BCL2 family member): Luciferase reporter assay, Western blot (site agaacaggaaaGUGGCCAGUa); Immunofluorescence, Luciferase reporter assay, Western blot, qRT-PCR (site GAGAACAGGAAAGYGGCCAGUAG, GAGAACAGGAAAGYGGGGUGTAG); Luciferase reporter assay, Microarray, qRT-PCR, Western blot; ELISA, qRT-PCR, Western blot (site ugagaacaggaaaguggccagua); PMID 20829195, 23546867, 23588298, 24356455
- SRSF2 (serine and arginine rich splicing factor 2): qRT-PCR, Western blot; PMID 26125439
- PRAP1 (proline rich acidic protein 1): Luciferase reporter assay (site AGAUGUCCCUUUCUUGGCCAGUU, AGAUGUCCCUUUCUUCCGGUCUU); Luciferase reporter assay, Western blot; PMID 21779487, 24330766
- BRAF (B-Raf proto-oncogene, serine/threonine kinase): Luciferase reporter assay, Western blotting; PMID 34288281
- ERBB4 (erb-b2 receptor tyrosine kinase 4): Luciferase reporter assay, qRT-PCR, Western blot; PMID 24469061
- LRRC1 (leucine rich repeat containing 1): Luciferase reporter assay, Western blotting, qRT-PCR, Flow cytometry; PMID 32978367
- E2F6 (E2F transcription factor 6): Luciferase reporter assay, qRT-PCR, Western blot (site UAGCGGCAUCAUGGCCAGUA); qRT-PCR, Western blot; PMID 18381414, 26125439
- ERBB2 (erb-b2 receptor tyrosine kinase 2): Luciferase reporter assay; PMID 24148764
- HMGB1 (high mobility group box 1): Luciferase reporter assay, Microarray, Western blot; PMID 28276476
- PLAU (plasminogen activator, urokinase): Luciferase reporter assay, Microarray, qRT-PCR, Western blot (site AGAUGUCCCUUUCUUGGCCAGUA, AGAUGUCCCUUUCUUCCGGTCAA); PMID 27307030
- MMP14 (matrix metallopeptidase 14): Luciferase reporter assay; PMID 26620678
- CCND1 (cyclin D1): Luciferase reporter assay, Microarray, qRT-PCR, Western blot (site AGAGGAUGUUCAUAAGGCCAGUA, AGAGGAUGUUCAUAACCGGTCAA); Luciferase reporter assay, Microarray, qRT-PCR, Western blot; PMID 27307030, 32705210
- PTEN (phosphatase and tensin homolog): Luciferase reporter assay, qRT-PCR, Western blot (site CUCCUGUGUAAUCAAGGCCAGUG, CUCCUGUGUAAUCAAAUUGUGGG); PMID 26753960
- SLC7A5 (solute carrier family 7 member 5): Immunoflourescence, Luciferase reporter assay, qRT-PCR, Western blot; PMID 23527086
- TGFB2 (transforming growth factor beta 2): Luciferase reporter assay (site uauguuucuuuuagcuggccagua, uauguuucuuuuagcu); PMID 26822621
- EGFR (epidermal growth factor receptor): Luciferase reporter assay, Western blotting; PMID 34288281
- TYMS (thymidylate synthetase): qRT-PCR, Western blot; PMID 26125439
- SELENON (selenoprotein N): Luciferase reporter assay, Microarray, qRT-PCR, Western blot (site UGAGCCACUGACCACGGCCAGUC, UGAGCCTGAGACCACCCGGTCAC); Luciferase reporter assay, Microarray, qRT-PCR, Western blot; PMID 27307030
- RAB27B (RAB27B, member RAS oncogene family): Luciferase reporter assay (site aacaaaaaactggccagtat); PMID 26913720
- ACTG2 (actin gamma 2, smooth muscle): Luciferase reporter assay, qRT-PCR, Western blotting (site UGCAAUAUUUACUCAGGCCAGUG); PMID 33510768
- RPS6KB2 (ribosomal protein S6 kinase B2): Luciferase reporter assay, qRT-PCR, Western blot; PMID 24469061

Tested and not found to be a functional target (1):
- PTK2 (protein tyrosine kinase 2): Luciferase reporter assay, qRT-PCR, Western blot; PMID 18381414

Weak evidence from CLASH, PMID 23622248 (17):
AK2 AURKA CCDC8 CDK12 CPSF2 DCTN5 KMT2A LSM14B LYST NAGPA NUFIP2 SEMA3D SMN2 SNRPB2 STIP1 TAPT1 TUT1

Weak evidence from HITS-CLIP, PMID 19536157 (3):
SVOP, NQO2, TIGAR

Weak evidence from HITS-CLIP, PMID 22473208 (32):
- TNFRSF1B (TNF receptor superfamily member 1B)
- PTPN9 (protein tyrosine phosphatase non-receptor type 9)
- ARMC1 (armadillo repeat containing 1)
- LPCAT1 (lysophosphatidylcholine acyltransferase 1)
- STARD7 (StAR related lipid transfer domain containing 7)
- GXYLT1 (glucoside xylosyltransferase 1)
- NF1 (neurofibromin 1)
- ANKFY1 (ankyrin repeat and FYVE domain containing 1)
- C1QBP (complement C1q binding protein)
- UBFD1 (ubiquitin family domain containing 1)
- TET3 (tet methylcytosine dioxygenase 3)
- WDR82 (WD repeat domain 82)
- MAP3K3 (mitogen-activated protein kinase kinase kinase 3)
- CIAO1 (cytosolic iron-sulfur assembly component 1)
- TRAFD1 (TRAF-type zinc finger domain containing 1)
- RNF146 (ring finger protein 146)
- ILRUN (inflammation and lipid regulator with UBA-like and NBR1-like domains)
- SYNRG (synergin gamma)
- ASB3 (ankyrin repeat and SOCS box containing 3)
- PPP2R5C (protein phosphatase 2 regulatory subunit B'gamma)
- BAZ2A (bromodomain adjacent to zinc finger domain 2A)
- YWHAZ (tyrosine 3-monooxygenase/tryptophan 5-monooxygenase activation protein zeta)
- IRF1 (interferon regulatory factor 1)
- DCAF7 (DDB1 and CUL4 associated factor 7)
- TLN1 (talin 1)
- ACTN4 (actinin alpha 4)
- PPIF (peptidylprolyl isomerase F)
- SENP5 (SUMO specific peptidase 5)
- ELMO2 (engulfment and cell motility 2)
- CDC50A (cell division cycle 50 P4-ATPase accessory subunit A)
- DYRK2 (dual specificity tyrosine phosphorylation regulated kinase 2)
- MAP3K1 (mitogen-activated protein kinase kinase kinase 1)

Weak evidence from HITS-CLIP, PMID 23313552 (4):
- UTP18 (UTP18 small subunit processome component)
- KDSR (3-ketodihydrosphingosine reductase)
- SLC10A6 (solute carrier family 10 member 6)
- SANBR (SANT and BTB domain regulator of CSR)

Weak evidence from HITS-CLIP, PMID 23824327 (6):
- PGM3 (phosphoglucomutase 3)
- LYPLA1 (lysophospholipase 1)
- ZNF384 (zinc finger protein 384)
- FAM221B (family with sequence similarity 221 member B)
- COQ7 (coenzyme Q7, hydroxylase)
- PLEKHA2 (pleckstrin homology domain containing A2)

Weak evidence from HITS-CLIP, PMID 24906430 (1):
PARP15

Weak evidence from HITS-CLIP, PMID 27418678 (1):
- CACFD1 (calcium channel flower domain containing 1)

Weak evidence from PAR-CLIP, PMID 20371350 (4):
- RBL1 (RB transcriptional corepressor like 1)
- IGFBP5 (insulin like growth factor binding protein 5)
- SPRTN (SprT-like N-terminal domain)
- PMAIP1 (phorbol-12-myristate-13-acetate-induced protein 1)

Weak evidence from PAR-CLIP, PMID 21572407 (6):
- HHLA1 (HHLA1 neighbor of OC90)
- MED21 (mediator complex subunit 21)
- OPHN1 (oligophrenin 1)
- BUB1 (BUB1 mitotic checkpoint serine/threonine kinase)
- RAB32 (RAB32, member RAS oncogene family)
- SHISA9 (shisa family member 9)

Weak evidence from PAR-CLIP, PMID 22012620 (4):
- C6orf47 (chromosome 6 open reading frame 47)
- CLPB (ClpB family mitochondrial disaggregase)
- RNASEH1 (ribonuclease H1)
- YY1 (YY1 transcription factor)

Weak evidence from PAR-CLIP, PMID 22291592 (3):
- INO80D (INO80 complex subunit D)
- RGMA (repulsive guidance molecule BMP co-receptor a)
- RTKN (rhotekin)

Weak evidence from PAR-CLIP, PMID 23446348 (6):
- TMPPE (transmembrane protein with metallophosphoesterase domain)
- SMIM14 (small integral membrane protein 14)
- DNAJB9 (DnaJ heat shock protein family (Hsp40) member B9)
- CEP89 (centrosomal protein 89)
- KLHL42 (kelch like family member 42)
- TCF7L2 (transcription factor 7 like 2)

Weak evidence from PAR-CLIP, PMID 23592263 (6):
LAMC1, C5orf22, DDAH1, MAPK8, PHLDA2, MRRF

Weak evidence from PAR-CLIP, PMID 23708386 (1):
GDF11

Weak evidence from PAR-CLIP, PMID 24398324 (9):
RPS21, NAPEPLD, MSANTD2, CTC1, ABI2, LYRM2, ZMAT3, TSKU, EBAG9

Weak evidence from PAR-CLIP, PMID 26701625 (2):
IRF2BPL MEX3D

Weak evidence from PAR-CLIP, PMID 27292025 (1):
MDH2
